# Deglutition Disorders
Organism: Homo sapiens
Source: DisGeNet, disease

Members (4):
- MEGF10, TSEN2, TSEN34, TSEN54